70 kDa ribosomal protein S6 kinase (Ribosomal protein S6 kinase beta-1, RPS6KB1, UniProt P23443)

Organism: Homo sapiens
EC: 2.7.11.1

Function:
Acts to integrate nutrient and growth factor signals in regulation of protein synthesis, cell proliferation, cell growth, cell cycle progression and cell survival. Downstream effector of the mTOR signaling pathway. Phosphorylates specifically ribosomal protein S6 in response to insulin or several classes of mitogens. During translation initiation, the inactive form associatess with the eIF-3 complex under conditions of nutrient depletion. Mitogenic stimulation leads to phosphorylation and dissociation from the eIF-3 complex and the free activated form can phosphorylate other translational targets including EIF4B. Promotes protein synthesis by phosphorylating PDCD4 at 'Ser-67' and targeting it for degradation. Phosphorylates RICTOR leading to regulation of mammalian target of rapamycin complex 2 (mTORC2) signaling; probably phosphorylates RICTOR at 'Thr-1135'. Phosphorylates IRS1 at multiple serine residues coupled with insulin resistance; probably phosphorylates IRS1 at 'Ser-270'. Required for TNF-alpha induced IRS-1 degradation. Phosphorylates EEF2K in response to IGF1 and inhibits EEF2K activity. Phosphorylates BAD at 'Ser-99' in response to IGF1 leading to BAD inactivation and inhibition of BAD-induced apoptosis. Phosphorylates mitochondrial RMP leading to dissociation of a RMP:PPP1CC complex; probably phosphorylates RMP at 'Ser-99'. The free mitochondrial PPP1CC can dephosphorylate RPS6KB1 at Thr-412 which is proposed to be a negative feed back mechanism for the RPS6KB1 antiapoptotic function. Phosphorylates GSK3B at 'Ser-9' under conditions leading to loss of the TSC1-TSC2 complex. Phosphorylates POLDIP3

Regulation:
Serine/threonine-protein kinase mTOR activates (+) 70 kDa ribosomal protein S6 kinase
Ras-related C3 botulinum toxin substrate 1 activates (+) 70 kDa ribosomal protein S6 kinase